CNR2 (Homo sapiens): relations recorded in Comparative Toxicogenomics Database
Pathway Commons computed the links between genes from records about chemicals. Many just mean that two genes share a chemical or a treatment in the cited papers.

CNR2 catalyses a step that precedes the step catalysed by CGA [PMID 17558435, 23071612, 27429655]; CGB3 [PMID 17558435, 19541795, 27429655]; CGB5 [PMID 17558435, 19541795, 27429655]; CGB8 [PMID 17558435, 19541795, 27429655]; LHB [PMID 17558435, 23071612, 27429655].
CNR2 changes the state of ACACA [PMID 27234712]; AKT1; ARRB2 [PMID 17558435, 25191754, 27429655]; CARM1 [PMID 17558435, 20360387, 27429655]; CCND1; CXCL8; DISC1 [PMID 16293762, 17558435, 27429655]; ESR1 [PMID 17558435, 20360387, 27429655]; GLP1R [PMID 17558435, 25191754, 27429655]; GRK2 [PMID 17558435, 25191754, 27429655]; HRH2 [PMID 17558435, 27429655]; INHBA [PMID 17558435, 20074812, 27429655]; MAP3K7; MAPK1 [PMID 30504240]; MAPK3 [PMID 30504240]; MAPK8 [PMID 30504240]; PDE4B [PMID 16293762, 17558435, 27429655]; PRL [PMID 17558435, 20074812, 27429655]; PTK2 [PMID 12826277, 17558435, 27429655]; RAP1B [PMID 17558435, 21693435, 27429655]; SERPINE1 [PMID 20668920]; TFF1 [PMID 17558435, 20360387, 27429655].
CNR2 controls expression of ALDOC [PMID 10821843]; BCL2; BTG2 [PMID 10821843]; CASP3; CCL2 [PMID 10218491, 10821843]; CCL4 [PMID 10821843]; CXCL8 [PMID 10218491, 10821843, 15115777]; JUNB [PMID 10821843]; NFKBIA [PMID 10821843]; TNF [PMID 10821843]; VCAM1 [PMID 28624443].
CNR2 controls production of 3',5'-cyclic AMP [PMID 17558435, 27429655].
CNR2 has its expression controlled by TGFB1.
CNR2 has its state changed by CXCL8 [PMID 25435355, 28238931]; CYP2D6 [PMID 27936172]; ESRRG [PMID 27194477, 30102254, 31912162]; HSPA1A [PMID 25435355, 31730894]; LEP [PMID 10617657, 10688601, 16154199, 18599552, 19237169, 29967158 and 1 more]; SLC22A6 [PMID 12388633, 17397826]; SLC22A9 [PMID 12388633, 17397826].
CNR2 is affected by 17beta-estradiol [PMID 31154070]; 2,3,7,8-tetrachlorodibenzodioxine [PMID 28681081]; 4-Hydroxy-N-desmethyltamoxifen [PMID 27936172]; 5-aza-2'-deoxycytidine [PMID 22262103]; AB-Fubinaca [PMID 28597570]; AKB48 [PMID 27429655, 27527584]; Adb-fubinaca; BAY11-7085 [PMID 21525939]; Cannabichromene [PMID 31368508]; Delta(9)-tetrahydrocannabinol [PMID 16818634, 27421060, 27429655, 27527584, 28861508, 29113898 and 6 more]; Delta(9)-tetrahydrocannabinolic acid [PMID 28861508, 32510591]; Interferon beta-1b [PMID 28716266]; JWH-133 [PMID 30943136, 31024316]; L-ascorbic acid [PMID 28285367]; N-benzyloxycarbonyl-L-leucyl-L-leucyl-L-leucinal [PMID 21525939]; SR 144528 [PMID 10218491, 10617657, 17558435, 30733293]; actinomycin D [PMID 21525939]; afimoxifene [PMID 27936172]; amide; amphotericin B [PMID 28534445]; anandamide [PMID 19147270]; benzo[a]pyrene [PMID 25435355, 27901495]; benzo[e]pyrene [PMID 30157460]; cannabidiol [PMID 30033591, 32733202]; cannabigerol [PMID 22971837].
CNR2 is affected by cannabinoid receptor antagonist [PMID 29410032]; celastrol [PMID 29789558]; colforsin daropate hydrochloride [PMID 28861508, 31154070]; copper(II) sulfate [PMID 19549813]; dibenzofuran [PMID 21880487]; endocannabinoid [PMID 30102254]; gemcitabine [PMID 21525939]; guanosine 5'-[gamma-thio]triphosphate; hydrogen peroxide [PMID 28285367]; ibuprofen [PMID 17397826]; indazoles [PMID 27429655]; indoles [PMID 27429655]; lipopolysaccharide [PMID 22442067, 27329536]; medroxyprogesterone acetate [PMID 31154070]; methapyrilene [PMID 30157460]; nabilone; ozone [PMID 35430440]; palmitoyl ethanolamide; paracetamol [PMID 26690555]; pyrrolidine dithiocarbamate [PMID 21525939]; ricinoleic acid; rimonabant [PMID 27779402]; sarin [PMID 19522546]; sodium arsenite [PMID 21457566]; tamoxifen [PMID 27936172].
CNR2 is affected by trichostatin A [PMID 22262103].
CNR2 is in a complex with AHR; ARRB2; ERBB2.